Ionomycin
Macaca mulatta, Comparative Toxicogenomics Database, MeSH D015759

Interactions in context:
- [Tetradecanoylphorbol Acetate co-treated with Ionomycin] results in increased expression of IFNG mRNA (PMID 28529118)
- [Dermatophagoides pteronyssinus antigen p 1 co-treated with Dermatophagoides pteronyssinus antigen p 2] promotes the reaction [[Tetradecanoylphorbol Acetate co-treated with Ionomycin] results in increased expression of IL4 mRNA] (PMID 28529118)
- [Tetradecanoylphorbol Acetate co-treated with Ionomycin] results in increased expression of IL4 mRNA (PMID 28529118)
- Dronabinol inhibits the reaction [[Tetradecanoylphorbol Acetate co-treated with Ionomycin] results in increased expression of IRAK1 protein] (PMID 26937033)
- [Tetradecanoylphorbol Acetate co-treated with Ionomycin] results in increased expression of IRAK1 protein (PMID 26937033)
- Dronabinol inhibits the reaction [[Tetradecanoylphorbol Acetate co-treated with Ionomycin] results in decreased expression of MIR150 mRNA] (PMID 26937033)
- [Tetradecanoylphorbol Acetate co-treated with Ionomycin] results in decreased expression of MIR150 mRNA (PMID 26937033)

Effects on cell and tissue processes:
- Dronabinol inhibits the reaction [[Tetradecanoylphorbol Acetate co-treated with Ionomycin] results in increased positive regulation of T cell activation], in CD8-Positive T-Lymphocytes (PMID 26937033)
- [Tetradecanoylphorbol Acetate co-treated with Ionomycin] results in increased positive regulation of T cell activation, in CD8-Positive T-Lymphocytes (PMID 26937033)
